MetaCyc pathway: superpathway of sulfur metabolism (Desulfocapsa sulfoexigens)

6 reactions in ModelSEED biochemistry, ordered through shared intermediates.

1. rxn24684 | thiosulfate-thiol sulfurtransferase | H2S2O3 + 2 Thiols <=> H+ + Sulfite + H2S + Disulfides | EC 2.8.1.3
2. rxn19074 | adenylyl-sulfate reductase | AMP + 2 H+ + Sulfite + Acceptor <=> APS + Donor-H2 | EC 1.8.99.2
3. rxn00379 | ATP:sulfate adenylyltransferase | PPi + APS => ATP + Sulfate + H+ | EC 2.7.7.4; dG'0 -11.3 +/- 0.5 kcal/mol (openTECR)
4. rxn20671 | R164-RXN.c | 4 H+ + Sulfite + H2S => 3 H2O + 2 S
5. rxn27263 | sulfite oxidase | H2O + Sulfite + 2 Cytochromes-C-Oxidized <=> Sulfate + 3 H+ + 2 Cytochromes-C-Reduced | EC 1.8.2.1
6. rxn45115 | unnamed reaction | 3 H+ + Sulfite + 2 H2S => 3 H2O + 3 S

Classes: Thiosulfate Disproportionation; Sulfite Oxidation; Chemoautotrophic Energy Metabolism; Sulfur Compound Metabolism; Inorganic Nutrient Metabolism; Generation of Precursor Metabolite and Energy; Degradation/Utilization/Assimilation

Contains: sulfite oxidation I; sulfite oxidation III; sulfur disproportionation I (anaerobic); thiosulfate disproportionation I (thiol-dependent)